Organism: Homo sapiens
Source: iPTMnet

Substrates (phosphorylation sites) (3):
- MAPT (microtubule associated protein tau): S515 (SIGNOR); S516 (SIGNOR); S519 (SIGNOR); S739 (SIGNOR); S515 (UniProt); S516 (UniProt); S519 (UniProt); S733 (UniProt); S739 (UniProt); T744 (UniProt); Y514 (UniProt); PMID 16923168, 15546861, 14761950, 16443603
- TUBB (tubulin beta class I): S275 (HPRD); PMID 7556643
- TUBB2A (tubulin beta 2A class IIa): S275 (HPRD); PMID 7556643

Enzyme: TTBK1 (tau tubulin kinase 1)
